A drug

[Properties]
- Formula: C13H16N2
- Exact mass: 200.1313
- Mol weight: 200.28

[Efficacy]
- Analgesic (veterinary), Sedative-hypnotic (veterinary), alpha2-Adrenergic receptor agonist

[Targets]
- ADRA2

[Pathways of the targets]
- Neuroactive ligand-receptor interaction (hsa04080)

[Class]
- Cardiovascular agent
- DG01456  Adrenergic receptor agonist
- DG01450  alpha-Adrenergic receptor agonist
- DG01449  alpha2-Adrenergic receptor agonist

Name of this drug: Medetomidine (INN)
KEGG drug D08165
Also called: Domitor [veterinary] (TN)

[Classification]
- Drug groups > Cardiovascular agent > DG01456  Adrenergic receptor agonist > DG01450  alpha-Adrenergic receptor agonist > DG01449  alpha2-Adrenergic receptor agonist > DG01320  Medetomidine
- Target-based classification of drugs > G Protein-coupled receptors > Rhodopsin family > Adrenaline > ADRA2

[Comment]
- Chemical structure group: DG01320

[Cross-references]
- CAS: 86347-14-0
- PubChem: 96024855
- LigandBox: D08165
- NIKKAJI: J134.038G
